Organism: Homo sapiens

Regulation collected from pathway and interaction resources:
- AR (Androgen receptor) regulates transcription of [this gene product] [HTRIdb; PMID 20610535]
- FOXP3 (Forkhead box protein P3) regulates transcription of [this gene product] [HTRIdb; PMID 20554955]

Intercellular roles and location: intracellular, transmembrane

Target: TMEM131
Identifier: Q92545
Protein name: Transmembrane protein 131